# beta-D-Galactosyl-1,4-N-acetyl-D-glucosaminyl-glycoprotein
KEGG compound C04791

Properties
- Formula: C14H24NO11R

Reactions
- CMP-N-acetylneuraminate + beta-D-Galactosyl-1,4-N-acetyl-D-glucosaminyl-glycoprotein <=> CMP + alpha-N-Acetylneuraminyl-2,3-beta-D-galactosyl-1,4-N-acetyl-D-glucosaminyl-glycoprotein (R04596, EC 2.4.3.6)
- CMP-N-acetylneuraminate + beta-D-Galactosyl-1,4-N-acetyl-D-glucosaminyl-glycoprotein <=> CMP + alpha-N-Acetylneuraminyl-2,6-beta-D-galactosyl-1,4-N-acetyl-D-glucosaminyl-glycoprotein (R05580, EC 2.4.3.1)

Cross-references
- PubChem: 7354
